Reaction: (S)-eriodictyol (MNXM1326) + a reduced flavin (MNXM728238) + O2 (MNXM735438) = an oxidized flavin (MNXM729100) + (2S)-dihydrotricetin (MNXM739729) + H2O (WATER)
Not balanced or not checked.
Compounds:
- (S)-eriodictyol (MNXM1326; chebi:28412), C15H12O6, charge 0, SMILES O=C1C[C@@H](C2=CC(O)=C(O)C=C2)OC2=C1C(O)=CC(O)=C2
- a reduced flavin (MNXM728238; chebi:62787), C12H11N4O2*, charge 0, SMILES [*]N1C2=CC(C)=C(C)C=C2NC2=C1NC(=O)NC2=O
- O2 (MNXM735438; chebi:15379), O2, charge 0, SMILES O=O
- an oxidized flavin (MNXM729100; chebi:60531), C12H8N4O2*, charge -1, SMILES [*]N1C2=CC(C)=C(C)C=C2N=C2C(=O)[N-]C(=O)N=C21
- (2S)-dihydrotricetin (MNXM739729; chebi:48026), C15H12O7, charge 0, SMILES O=C1C[C@@H](C2=CC(O)=C(O)C(O)=C2)OC2=C1C(O)=CC(O)=C2
- H2O (WATER; mnx:WATER), H2O, charge 0, SMILES [H]O[H]

The same reaction in each source database:
- MetaCyc: (2S)-eriodictyol + a reduced [NADPH-hemoprotein reductase] + dioxygen => (2S)-dihydrotricetin + an oxidized [NADPH-hemoprotein reductase] + H2O

Names: eriodictyol 5'-hydroxylase

Source identifiers: MetaCyc RXN-7921
MetaNetX MNXR152399
